L-threonine degradation III (to methylglyoxal)

Organisms with evidence: Escherichia coli str. K-12 substr. MG1655
Source: MetaCyc

Identifier: THRDLCTCAT-PWY
Pathway class: L-threonine Degradation
Part of: superpathway of L-threonine metabolism
Linked pathways: methylglyoxal -> methylglyoxal degradation I
Expected taxonomic range: Bacteria

Reaction steps:
1. L-threonine + NAD+ => L-2-amino-3-oxobutanoate + NADH + H+ (EC 1.1.1.103; THREODEHYD-RXN)
   enzyme: L-threonine dehydrogenase [Escherichia coli], encoded by yiaY (b3589), tdh (b3616); located in cytosol
2. L-2-amino-3-oxobutanoate + H+ => aminoacetone + CO2 (THREOSPON-RXN; spontaneous)
3. aminoacetone + H2O + oxygen => methylglyoxal + ammonium + hydrogen peroxide (EC 1.4.3.21; AMACETOXID-RXN)
   enzyme: aminoacetone oxidase [Escherichia coli], encoded by tynA (b1386); located in periplasm (sensu Gram-negative Bacteria)

Genes (3): yiaY, tdh, tynA
